MNXR103834: Enoyl Coenzyme A Hydratase

Reaction: (2E,11Z)-eicosadienoyl-CoA (MNXM145820) + H2O (WATER) = 3(S)-hydroxy-11-cis-eicosenoyl-CoA (MNXM163172)
Mass and charge balanced.
Compounds:
- (2E,11Z)-eicosadienoyl-CoA (MNXM145820; chebi:76388), C41H66N7O17P3S, charge -4, SMILES CCCCCCCC/C=C\CCCCCCC/C=C/C(=O)SCCNC(=O)CCNC(=O)[C@H](O)C(C)(C)COP(=O)([O-])OP(=O)([O-])OC[C@H]1O[C@@H](N2C=NC3=C2N=CN=C3N)[C@H](O)[C@@H]1OP(=O)([O-])[O-]
- H2O (WATER; mnx:WATER), H2O, charge 0, SMILES [H]O[H]
- 3(S)-hydroxy-11-cis-eicosenoyl-CoA (MNXM163172; biggM:CE5148), C41H68N7O18P3S, charge -4, SMILES CCCCCCCC/C=C\CCCCCCCC(O)CC(=O)SCCNC(=O)CCNC(=O)C(O)C(C)(C)COP(=O)([O-])OP(=O)([O-])OCC1O[C@H](N2C=NC3=C2N=CN=C3N)C(O)C1OP(=O)([O-])[O-]

The same reaction in each source database:
- BiGG HMR_3223 (Enoyl Coenzyme A Hydratase): 3(S)-hydroxy-11-cis-eicosenoyl-CoA = H2O H2O + Trans,cis-2,11-eicosadienoyl-CoA
- BiGG HMR_3339 (Enoyl Coenzyme A Hydratase): 3(S)-hydroxy-11-cis-eicosenoyl-CoA = H2O H2O + Trans,cis-2,11-eicosadienoyl-CoA
- BiGG RE3228C (RE3228): H2O H2O + Trans,cis-2,11-eicosadienoyl-CoA = 3(S)-hydroxy-11-cis-eicosenoyl-CoA
- BiGG RE3228R (RE3228): H2O H2O + Trans,cis-2,11-eicosadienoyl-CoA = 3(S)-hydroxy-11-cis-eicosenoyl-CoA
